# IGFL3
Organism: Homo sapiens
Protein name: Insulin growth factor-like family member 3

Receptors in cell-cell communication lists:
- IGFLR1 (IGF-like family receptor 1): listed by Baccin 2019 (via LIANA), CellChatDB (via LIANA), CellChatDB v2, CellPhoneDB (via LIANA), CellPhoneDB v5, CellTalkDB, Cellinker (via LIANA), ConnectomeDB2025, LIANA consensus, LRdb, NicheNet v2, OmniPath ligrecextra, Ramilowski 2015, connectomeDB2020, iTALK; IGF signalling; secreted signaling; Signaling by Insulin-like growth factor; ligand-receptor; secreted ligand; literature supported; growth factor; PMID 21454693